Heme O biosynthesis in Buchnera aphidicola subsp. Cinara cedri (strain Cc)

Class: Porphyrin-containing compound metabolism

Sub-pathway: heme O from protoheme
Step 1 of 1: Protoheme IX farnesyltransferase, gene cyoE (BCc_287), UniProt Q057F2, EC 2.5.1.141
  heme b + (2E,6E)-farnesyl diphosphate + H2O = Fe(II)-heme o + diphosphate [RHEA:28070]
  Location: Cell membrane; Multi-pass membrane protein
  Evidence for the pathway: by sequence model
